A compound

Properties:
  Formula: C11H20O2
  Exact mass: 184.1463
  Mol weight: 184.27

Classification:
  Lipids > PR  Prenol lipids > PR01 Isoprenoids > PR0102 C10 isoprenoids (monoterpenes) > PR010201 Acyclic monoterpenoids

This compound is Citronellyl formate.
KEGG compound C12295

Cross-references:
  CAS: 105-85-1
  PubChem: 14439
  ChEBI: 172076 179390 31406
  LIPIDMAPS: LMPR0102010014
  KNApSAcK: C00035565
  NIKKAJI: J2.854A
